The original model for Wg signaling in Drosophila, the core of the current model for the canonical Wnt signal transduction (the Wnt/Beta-Catenin pathway)
Canonical Wnt Signaling (Wnt/β-Catenin Pathway): A Potential Target for Cancer Prevention and Therapy. S Mahmoud A Najafi. Iran Biomed J. 2020 Sep;24(5):269-280. PMC7392137, F1

(A) The original model for Wg signaling in Drosophila, the core of the current model for the canonical Wnt signal transduction (the Wnt/β-Catenin pathway). (B) The simplified model for the canonical Wnt signalling in vertebrates. In the absence of the Wnt ligands, the destruction protein complex (including APC, Axin, GSK-3β, CK1, β-Trcp, and β-Catenin) works in favour of β-Catenin phosphorylation and its subsequent ubiquitin-mediated proteolysis (u letters on β-Catenin in the destruction complex). β-Catenin phosphorylation occurs at some serine and threonine residues located at amino-terminal segment of the protein (p letters on β-Catenin in the destruction complex). The protein kinases, GSK-3β and CK1, are responsible for the phosphorylation of β-Catenin in the destruction complex. In the presence of the Wnt proteins and activation of the Frizzled receptors, some components of the destruction complex, including Axin and GSK-3β, are recruited to the cell membrane via Dvl protein and form a protein complex, called “signalosome”.[23] Phosphorylation of LRP co-receptor plays an important role in formation and stabilization of signalosome. Dissociation of the destruction complex leads to a significant decrease in β-Catenin phosphorylation; therefore, this protein accumulates in the cell. Increase in β-Catenin cellular levels may lead to its nuclear translocation and its interaction with the TCF/Lef transcription factors. Transcriptional regulation of some very important cellular genes appears to be the final outcome of β-Catenin nuclear translocation. NM, nuclear membrane; APC, adenomatous polyposis coli; Axin, axis inhibitor; CK1, casein kinase 1; GSK-3β, glycogen synthase kinase-3 beta; Lef, lymphoid enhancer factor; LRP5/6, low-density lipoprotein receptor-related protein 5/6; β-TrCP, beta-transducin repeat containing protein; TCF, T-cell factor

Text mining of the figure suggests these Homo sapiens genes: LRP5, LRP6, WG, CTNNB1, GSK3B, APC, SAMD9L, ELL
